alpha-Tocopherol (part 2 of 3)
Rattus norvegicus, Comparative Toxicogenomics Database, MeSH D024502

- [alpha-Tocopherol co-treated with beta-Tocopherol co-treated with gamma-Tocopherol co-treated with delta-tocopherol] affects the reaction [Estradiol affects the expression of PCNA protein] (PMID 22389237)
- [alpha-Tocopherol co-treated with beta Carotene co-treated with Ascorbic Acid co-treated with Zinc co-treated with Sodium Selenite] results in decreased expression of PDGFRB mRNA (PMID 23859036)
- [alpha-Tocopherol co-treated with beta Carotene co-treated with Ascorbic Acid co-treated with Zinc co-treated with Sodium Selenite] results in decreased expression of PDGFRB protein (PMID 23859036)
- [alpha-Tocopherol co-treated with Ascorbic Acid] inhibits the reaction [sodium arsenite results in increased expression of PGAM1 mRNA] (PMID 39325335)
- [Ascorbic Acid co-treated with alpha-Tocopherol] inhibits the reaction [sodium arsenite results in increased expression of POMC protein] (PMID 37704839)
- [alpha-Tocopherol co-treated with beta-Tocopherol co-treated with gamma-Tocopherol co-treated with delta-tocopherol] affects the reaction [Estradiol affects the expression of PPARG mRNA] (PMID 22389237)
- [alpha-Tocopherol co-treated with beta-Tocopherol co-treated with gamma-Tocopherol co-treated with delta-tocopherol] affects the reaction [Estradiol affects the expression of PPARG protein] (PMID 22389237)
- [alpha-Tocopherol co-treated with beta-Tocopherol co-treated with gamma-Tocopherol co-treated with delta-tocopherol] affects the reaction [Estradiol affects the expression of PTGS2 protein] (PMID 22389237)
- alpha-Tocopherol inhibits the reaction [Hexachlorocyclohexane results in increased activity of RELA protein] (PMID 15025948)
- [Ascorbic Acid co-treated with alpha-Tocopherol] inhibits the reaction [sodium arsenite results in increased expression of RELA protein] (PMID 37704839)
- [alpha-Tocopherol co-treated with Ascorbic Acid] inhibits the reaction [sodium arsenite results in increased expression of RHOA mRNA] (PMID 39325335)
- [alpha-Tocopherol co-treated with Ascorbic Acid] inhibits the reaction [sodium arsenite results in decreased expression of RSRC1 mRNA] (PMID 39325335)
- [Ascorbic Acid co-treated with alpha-Tocopherol] inhibits the reaction [sodium arsenite results in decreased expression of RSRC1 mRNA] (PMID 37704839)
- [Ascorbic Acid co-treated with alpha-Tocopherol] inhibits the reaction [sodium arsenite results in decreased expression of SELENOI mRNA] (PMID 37704839)
- [Ascorbic Acid co-treated with alpha-Tocopherol] inhibits the reaction [sodium arsenite results in decreased expression of SLC46A1 mRNA] (PMID 37704839)
- [alpha-Tocopherol co-treated with Ascorbic Acid] inhibits the reaction [arsenite results in increased expression of SOD1 protein] (PMID 21344382)
- alpha-Tocopherol inhibits the reaction [Malathion results in increased activity of SOD1 protein] (PMID 20194575)
- [alpha-Tocopherol co-treated with beta Carotene co-treated with Ascorbic Acid co-treated with Zinc co-treated with Sodium Selenite] results in decreased expression of SOD2 mRNA (PMID 23859036)
- alpha-Tocopherol inhibits the reaction [Malathion results in increased activity of SOD2 protein] (PMID 20194575)
- alpha-Tocopherol inhibits the reaction [Triiodothyronine, Reverse results in increased expression of and results in increased activity of SOD2 protein] (PMID 16135673)
- [Ascorbic Acid co-treated with alpha-Tocopherol] inhibits the reaction [sodium arsenite results in increased expression of SPSB1 mRNA] (PMID 37704839)
- alpha-Tocopherol inhibits the reaction [Mercuric Chloride results in decreased expression of STAR mRNA] (PMID 32134168)
- [Selenium co-treated with retinol acetate co-treated with Ascorbic Acid co-treated with alpha-Tocopherol] inhibits the reaction [Cadmium results in decreased expression of STAR mRNA] (PMID 33372294)
- [Ascorbic Acid co-treated with alpha-Tocopherol] inhibits the reaction [sodium arsenite results in decreased expression of SUMF1 mRNA] (PMID 37704839)
- [Ascorbic Acid co-treated with alpha-Tocopherol] inhibits the reaction [sodium arsenite results in increased expression of TCN2 mRNA] (PMID 37704839)
- [alpha-Tocopherol co-treated with Ascorbic Acid] inhibits the reaction [sodium arsenite results in increased expression of TEN1 mRNA] (PMID 39325335)
- alpha-Tocopherol inhibits the reaction [Acrylamide results in increased expression of TGFB1 protein] (PMID 38242491)
- alpha-Tocopherol inhibits the reaction [TGFB1 protein results in increased abundance of Reactive Oxygen Species] (PMID 14732287)
- alpha-Tocopherol inhibits the reaction [Rotenone results in decreased expression of TH protein] (PMID 15790535)
- [Ascorbic Acid co-treated with alpha-Tocopherol co-treated with Acetylcysteine] results in decreased expression of TH protein (PMID 25891525)
- [Ascorbic Acid co-treated with alpha-Tocopherol] inhibits the reaction [sodium arsenite results in decreased expression of THUMPD1 mRNA] (PMID 37704839)
- [Ascorbic Acid co-treated with alpha-Tocopherol] inhibits the reaction [sodium arsenite results in decreased expression of TMEM245 mRNA] (PMID 37704839)
- [alpha-Tocopherol co-treated with Ascorbic Acid] inhibits the reaction [sodium arsenite results in increased expression of TNF protein] (PMID 39325335)
- alpha-Tocopherol inhibits the reaction [Acrylamide results in increased expression of TNF protein] (PMID 38242491)
- alpha-Tocopherol inhibits the reaction [Acrylonitrile results in increased expression of TNF mRNA] (PMID 26332274)
- alpha-Tocopherol inhibits the reaction [Hexachlorocyclohexane results in increased expression of TNF mRNA] (PMID 15025948)
- alpha-Tocopherol inhibits the reaction [Hexachlorocyclohexane results in increased expression of TNF protein] (PMID 15025948)
- alpha-Tocopherol inhibits the reaction [Mercuric Chloride results in increased expression of TNF protein] (PMID 32134168)
- alpha-Tocopherol inhibits the reaction [Triiodothyronine, Reverse results in increased secretion of TNF protein] (PMID 16135673)
- [Ascorbic Acid co-treated with alpha-Tocopherol] inhibits the reaction [sodium arsenite results in decreased expression of TTC32 mRNA] (PMID 37704839)
- [alpha-Tocopherol co-treated with Ascorbic Acid] inhibits the reaction [arsenite results in increased expression of TXN1 protein] (PMID 21344382)
- [alpha-Tocopherol co-treated with beta-Tocopherol co-treated with gamma-Tocopherol co-treated with delta-tocopherol] affects the reaction [Estradiol affects the expression of UGT1A1 mRNA] (PMID 22389237)
- [alpha-Tocopherol co-treated with Ascorbic Acid] inhibits the reaction [sodium arsenite results in increased expression of VGF mRNA] (PMID 39325335)
- [Ascorbic Acid co-treated with alpha-Tocopherol] inhibits the reaction [sodium arsenite results in increased expression of VGF mRNA] (PMID 37704839)
- [Ascorbic Acid co-treated with alpha-Tocopherol] inhibits the reaction [sodium arsenite results in decreased expression of VRK3 mRNA] (PMID 37704839)
- alpha-Tocopherol promotes the reaction [Acrylonitrile results in increased expression of XRCC6 mRNA] (PMID 26332274)

Effects on cell and tissue processes:
- alpha-Tocopherol affects the reaction [[flubendiamide co-treated with Copper Sulfate] results in increased acid phosphatase activity], in Testis (PMID 27823922)
- alpha-Tocopherol inhibits the reaction [Glucose inhibits the reaction [AGT protein modified form results in increased adenylate cyclase-inhibiting G protein-coupled receptor signaling pathway]], in Embryo, Mammalian, Aorta, Thoracic, Muscle, Smooth, Vascular, Cell Line (PMID 18441196)
- alpha-Tocopherol inhibits the reaction [Glucose inhibits the reaction [atrial natriuretic factor (4-23)NH2, de-Gln(18)-de-Ser(19)-de-Gly(20,22)-de-Leu(21)- results in increased adenylate cyclase-inhibiting G protein-coupled receptor signaling pathway]], in Embryo, Mammalian, Aorta, Thoracic, Muscle, Smooth, Vascular, Cell Line (PMID 18441196)
- alpha-Tocopherol inhibits the reaction [Glucose inhibits the reaction [Oxotremorine results in increased adenylate cyclase-inhibiting G protein-coupled receptor signaling pathway]], in Embryo, Mammalian, Aorta, Thoracic, Muscle, Smooth, Vascular, Cell Line (PMID 18441196)
- alpha-Tocopherol inhibits the reaction [Arsenic Trioxide results in decreased antioxidant activity], in Myoblasts, Cardiac, Cell Line (PMID 29297235)
- alpha-Tocopherol inhibits the reaction [Tartrazine results in increased apoptotic chromosome condensation], in Prefrontal Cortex (PMID 28126192)
- [Ascorbic Acid co-treated with alpha-Tocopherol] inhibits the reaction [sodium arsenite results in increased apoptotic chromosome condensation], in Thymus Gland (PMID 37704839)
- alpha-Tocopherol inhibits the reaction [Hydrogen Peroxide results in increased apoptotic DNA fragmentation], in Thymus Gland, Cells, Cultured (PMID 16100903)
- alpha-Tocopherol affects the reaction [[Lipopolysaccharides co-treated with Cycloheximide] results in increased apoptotic process], in Hepatocytes, Cell Line, Tumor (PMID 15258469)
- alpha-Tocopherol inhibits the reaction [2-butenal results in increased apoptotic process], in Macrophages, Alveolar, Cell Line (PMID 23535401)
- alpha-Tocopherol inhibits the reaction [7-ketocholesterol results in increased apoptotic process], in Embryo, Mammalian, Thoracic Arteries, Muscle, Smooth, Cell Line (PMID 19351882)
- alpha-Tocopherol inhibits the reaction [Calcimycin results in increased apoptotic process], in Thymus Gland, Cells, Cultured (PMID 15909424)
- alpha-Tocopherol inhibits the reaction [Hydrogen Peroxide results in increased apoptotic process], in Astrocytes, Cells, Cultured (PMID 16442562)
- [Ascorbic Acid co-treated with alpha-Tocopherol] inhibits the reaction [sodium arsenite results in increased apoptotic process], in Lymphocytes (PMID 37704839)
- alpha-Tocopherol results in increased autophagy, in Liver, Hepatocytes, Cells, Cultured (PMID 20307493)
- alpha-Tocopherol results in increased autophagy, in Liver, Hepatocytes, Cell Line, Tumor (PMID 20307493)
- alpha-Tocopherol inhibits the reaction [[Tartrazine affects brain development] which results in increased glial cell proliferation], in Prefrontal Cortex, Neuroglia (PMID 28126192)
- alpha-Tocopherol inhibits the reaction [[Tartrazine affects brain development] which results in increased neuron death], in Prefrontal Cortex, Neurons (PMID 28126192)
- [Ascorbic Acid co-treated with alpha-Tocopherol] inhibits the reaction [[[sodium arsenite results in increased detection of oxidative stress] which results in decreased catalase activity] which results in decreased activity of CAT protein], in Spleen (PMID 37704839)
- [Ascorbic Acid co-treated with alpha-Tocopherol] inhibits the reaction [[[sodium arsenite results in increased detection of oxidative stress] which results in decreased catalase activity] which results in decreased activity of CAT protein], in Thymus Gland (PMID 37704839)
- alpha-Tocopherol deficiency promotes the reaction [tert-Butylhydroperoxide results in increased cell death], in Hepatocytes, Cells, Cultured (PMID 1614414)
- alpha-Tocopherol inhibits the reaction [cumene hydroperoxide results in increased cell death], in Brain, Neuroglia, Cell Line, Tumor (PMID 18346863)
- alpha-Tocopherol inhibits the reaction [Hydrogen Peroxide results in increased cell death], in Brain, Neuroglia, Cell Line, Tumor (PMID 18346863)
- alpha-Tocopherol inhibits the reaction [Rotenone results in increased cell death], in Mesencephalon, Cells, Cultured (PMID 15910763)
- alpha-Tocopherol inhibits the reaction [tert-Butylhydroperoxide results in increased cell death], in Brain, Neuroglia, Cell Line, Tumor (PMID 18346863)
- alpha-Tocopherol inhibits the reaction [tert-Butylhydroperoxide results in increased cell death], in Hepatocytes, Cells, Cultured (PMID 1614414)
- [Deferoxamine results in decreased degradation of alpha-Tocopherol] inhibits the reaction [tert-Butylhydroperoxide results in increased cell death], in Hepatocytes, Cells, Cultured (PMID 1614414)
- alpha-Tocopherol inhibits the reaction [Ethanol results in increased cell population proliferation], in Colon (PMID 12544013)
- alpha-Tocopherol results in decreased cell population proliferation, in Muscle, Smooth, Vascular, Cell Line (PMID 2007576)
- alpha-Tocopherol results in decreased cell population proliferation, in Aorta, Muscle, Smooth, Vascular, Cell Line (PMID 1897954, 7726567)
- [Ascorbic Acid co-treated with alpha-Tocopherol] inhibits the reaction [sodium arsenite results in decreased cell population proliferation], in Thymocytes (PMID 37704839)
- beta-Tocopherol inhibits the reaction [alpha-Tocopherol results in decreased cell population proliferation], in Aorta, Muscle, Smooth, Vascular, Cell Line (PMID 7726567)
- alpha-Tocopherol inhibits the reaction [Acrylamide results in decreased cell redox homeostasis], in Liver, Kidney (PMID 38242491)
- alpha-Tocopherol inhibits the reaction [Cadmium results in decreased cellular metabolic process], in Kidney Tubules, Proximal, Cell Line, Transformed (PMID 38289529)
- alpha-Tocopherol results in decreased cellular metabolic process, in PC12 Cells (PMID 31412289)
- [Methionine co-treated with Thiamine co-treated with Niacinamide co-treated with alpha-Tocopherol co-treated with Zinc] inhibits the reaction [[Isoniazid co-treated with Rifampin co-treated with Ethambutol co-treated with Pyrazinamide] results in increased cellular response to DNA damage stimulus], in Testis, Cell Nucleus (PMID 27919644)
- [sodium-4,5-dihydroxy-1,3-benzene disulfonate co-treated with alpha-Tocopherol] inhibits the reaction [beryllium nitrate results in increased cholesterol biosynthetic process], in Liver (PMID 17429802)
- [sodium-4,5-dihydroxy-1,3-benzene disulfonate co-treated with alpha-Tocopherol] inhibits the reaction [beryllium nitrate results in increased cholesterol biosynthetic process], in Kidney (PMID 17429802)
- [Sodium Selenite co-treated with alpha-Tocopherol] inhibits the reaction [bisphenol A results in decreased cholesterol homeostasis], in Blood (PMID 30057697)
- [Sodium Selenite co-treated with alpha-Tocopherol] inhibits the reaction [[bisphenol A results in decreased cholesterol homeostasis] which results in increased abundance of Cholesterol], in Blood (PMID 30057697)
- [Ascorbic Acid co-treated with alpha-Tocopherol] inhibits the reaction [[sodium arsenite results in increased corticosterone secretion] which results in increased abundance of Corticosterone], in Plasma (PMID 37704839)
- [Ascorbic Acid co-treated with alpha-Tocopherol] inhibits the reaction [[sodium arsenite results in increased corticotropin secretion] which results in increased abundance of POMC protein], in Plasma (PMID 37704839)
- alpha-Tocopherol inhibits the reaction [[Tartrazine results in decreased neuron projection development] which affects dendritic spine], in Prefrontal Cortex, Dendrites (PMID 28126192)
- alpha-Tocopherol inhibits the reaction [[Cadmium results in increased detection of oxidative stress] which results in increased abundance of Reactive Oxygen Species], in Kidney Tubules, Proximal, Cell Line, Transformed, Intracellular Space (PMID 38289529)
- [Ascorbic Acid co-treated with alpha-Tocopherol] inhibits the reaction [[sodium arsenite results in increased detection of oxidative stress] which results in decreased superoxide dismutase activity], in Spleen (PMID 37704839)
- [Ascorbic Acid co-treated with alpha-Tocopherol] inhibits the reaction [[sodium arsenite results in increased detection of oxidative stress] which results in decreased superoxide dismutase activity], in Thymus Gland (PMID 37704839)
- [Ascorbic Acid co-treated with alpha-Tocopherol] inhibits the reaction [[sodium arsenite results in increased detection of oxidative stress] which results in increased abundance of Malondialdehyde], in Spleen (PMID 37704839)
- [Ascorbic Acid co-treated with alpha-Tocopherol] inhibits the reaction [[sodium arsenite results in increased detection of oxidative stress] which results in increased abundance of Malondialdehyde], in Thymus Gland (PMID 37704839)
- [Ascorbic Acid co-treated with alpha-Tocopherol] inhibits the reaction [[sodium arsenite results in increased detection of oxidative stress] which results in increased protein oxidation], in Spleen (PMID 37704839)
- [Ascorbic Acid co-treated with alpha-Tocopherol] inhibits the reaction [[sodium arsenite results in increased detection of oxidative stress] which results in increased protein oxidation], in Thymus Gland (PMID 37704839)
- [Ascorbic Acid co-treated with alpha-Tocopherol] inhibits the reaction [sodium arsenite results in increased DNA catabolic process, endonucleolytic], in Lymphocytes (PMID 37704839)
- alpha-Tocopherol inhibits the reaction [Acrylonitrile results in increased DNA modification], in Leukocytes (PMID 26332274)
- alpha-Tocopherol inhibits the reaction [[Acrylonitrile results in increased DNA modification] which results in increased abundance of 8-Hydroxy-2'-Deoxyguanosine], in Leukocytes (PMID 26332274)
- [Ascorbic Acid co-treated with alpha-Tocopherol co-treated with Acetylcysteine] results in decreased dopaminergic neuron differentiation, in PC12 Cells (PMID 25891525)
- [Ascorbic Acid co-treated with alpha-Tocopherol] inhibits the reaction [sodium arsenite affects erythrocyte homeostasis], in Blood (PMID 37704839)
- alpha-Tocopherol inhibits the reaction [Sodium Fluoride results in decreased flagellated sperm motility], in Spermatozoa (PMID 21089161)
- alpha-Tocopherol inhibits the reaction [Sodium Fluoride results in decreased fusion of sperm to egg plasma membrane involved in single fertilization], in Spermatozoa (PMID 21089161)
- alpha-Tocopherol affects the reaction [[Copper Sulfate co-treated with flubendiamide] results in decreased glutathione biosynthetic process], in Testis (PMID 27823922)
- alpha-Tocopherol affects the reaction [Copper Sulfate results in decreased glutathione biosynthetic process], in Testis (PMID 27823922)
- alpha-Tocopherol affects the reaction [flubendiamide results in decreased glutathione biosynthetic process], in Testis (PMID 27823922)
- [Ascorbic Acid co-treated with beta Carotene co-treated with alpha-Tocopherol co-treated with Sodium Selenite co-treated with Galactosamine] results in increased glutathione biosynthetic process, in Brain (PMID 31022331)
- [Methionine co-treated with Thiamine co-treated with Niacinamide co-treated with alpha-Tocopherol co-treated with Zinc] inhibits the reaction [[Isoniazid co-treated with Rifampin co-treated with Ethambutol co-treated with Pyrazinamide] results in decreased glutathione biosynthetic process], in Testis (PMID 27919644)
- alpha-Tocopherol inhibits the reaction [Risperidone results in increased glutathione catabolic process], in Hepatocytes (PMID 27387968)
- [Sodium Selenite co-treated with alpha-Tocopherol] inhibits the reaction [[bisphenol A results in decreased glutathione transferase activity] which results in decreased glutathione derivative biosynthetic process], in Liver (PMID 30057697)
- alpha-Tocopherol affects the reaction [[Copper Sulfate co-treated with flubendiamide] results in increased glutathione hydrolase activity], in Testis (PMID 27823922)
- alpha-Tocopherol affects the reaction [Copper Sulfate results in increased glutathione hydrolase activity], in Testis (PMID 27823922)
- alpha-Tocopherol affects the reaction [flubendiamide results in increased glutathione hydrolase activity], in Testis (PMID 27823922)
- alpha-Tocopherol affects glutathione metabolic process, in Esophagus (PMID 18547560)
- [alpha-Tocopherol affects glutathione metabolic process] which results in increased abundance of Glutathione, in Esophagus (PMID 18547560)
- alpha-Tocopherol inhibits the reaction [[Camptothecin affects glutathione metabolic process] which results in decreased abundance of Glutathione], in Heart (PMID 25304969)
- alpha-Tocopherol inhibits the reaction [[Mercuric Chloride affects glutathione metabolic process] which results in decreased abundance of Glutathione], in Testis (PMID 32134168)
- [Sodium Selenite co-treated with alpha-Tocopherol] inhibits the reaction [bisphenol A results in increased glutathione metabolic process], in Liver (PMID 30057697)
- [Sodium Selenite co-treated with alpha-Tocopherol] inhibits the reaction [[bisphenol A results in increased glutathione metabolic process] which results in decreased abundance of Glutathione], in Liver (PMID 30057697)
- alpha-Tocopherol inhibits the reaction [Camptothecin results in increased glutathione peroxidase activity], in Heart (PMID 25304969)
- alpha-Tocopherol inhibits the reaction [Chlorpyrifos results in decreased glutathione peroxidase activity], in Lung (PMID 25233897)
- [Ascorbic Acid co-treated with beta Carotene co-treated with alpha-Tocopherol co-treated with Sodium Selenite] inhibits the reaction [Galactosamine results in increased glutathione peroxidase activity], in Brain (PMID 31022331)
- [Curcumin co-treated with alpha-Tocopherol] inhibits the reaction [Chlorpyrifos results in decreased glutathione peroxidase activity], in Lung (PMID 25233897)
- alpha-Tocopherol inhibits the reaction [Camptothecin results in increased glutathione transferase activity], in Heart (PMID 25304969)
- alpha-Tocopherol inhibits the reaction [beryllium nitrate results in decreased glycogen biosynthetic process], in Kidney (PMID 17429802)
- [sodium-4,5-dihydroxy-1,3-benzene disulfonate co-treated with alpha-Tocopherol] inhibits the reaction [beryllium nitrate results in decreased glycogen biosynthetic process], in Kidney (PMID 17429802)
- [sodium-4,5-dihydroxy-1,3-benzene disulfonate co-treated with alpha-Tocopherol] inhibits the reaction [beryllium nitrate results in decreased glycogen biosynthetic process], in Liver (PMID 17429802)
- [Sodium Selenite co-treated with alpha-Tocopherol] inhibits the reaction [bisphenol A affects heme metabolic process], in Blood (PMID 30057697)
- [Sodium Selenite co-treated with alpha-Tocopherol] inhibits the reaction [[bisphenol A affects heme metabolic process] which results in increased abundance of Bilirubin], in Blood (PMID 30057697)
- [Sodium Selenite co-treated with alpha-Tocopherol] inhibits the reaction [bisphenol A results in increased hemoglobin catabolic process], in Blood (PMID 30057697)
- [Ascorbic Acid co-treated with alpha-Tocopherol] inhibits the reaction [sodium arsenite affects hemoglobin metabolic process], in Blood (PMID 37704839)
- alpha-Tocopherol affects the reaction [[Copper Sulfate co-treated with flubendiamide] results in increased lactate dehydrogenase activity], in Testis (PMID 27823922)
- alpha-Tocopherol affects the reaction [Copper Sulfate results in increased lactate dehydrogenase activity], in Testis (PMID 27823922)
- alpha-Tocopherol affects the reaction [flubendiamide results in increased lactate dehydrogenase activity], in Testis (PMID 27823922)
- [Ascorbic Acid co-treated with beta Carotene co-treated with alpha-Tocopherol co-treated with Sodium Selenite] inhibits the reaction [Galactosamine results in increased lactate dehydrogenase activity], in Brain (PMID 31022331)
- alpha-Tocopherol affects L-ascorbic acid metabolic process, in Serum (PMID 20100038)
- [alpha-Tocopherol affects L-ascorbic acid metabolic process] which results in decreased abundance of Ascorbic Acid, in Serum (PMID 20100038)
- alpha-Tocopherol inhibits the reaction [[[ferrocene results in increased abundance of Iron] which affects L-ascorbic acid metabolic process] which results in decreased abundance of Ascorbic Acid], in Serum (PMID 20100038)
- alpha-Tocopherol inhibits the reaction [beryllium nitrate results in increased L-aspartate:2-oxoglutarate aminotransferase activity], in Blood (PMID 17429802)
- sodium-4,5-dihydroxy-1,3-benzene disulfonate promotes the reaction [alpha-Tocopherol inhibits the reaction [beryllium nitrate results in increased L-aspartate:2-oxoglutarate aminotransferase activity]], in Blood (PMID 17429802)
- [Ascorbic Acid co-treated with alpha-Tocopherol] inhibits the reaction [sodium arsenite affects leukocyte homeostasis], in Blood (PMID 37704839)
- [alpha-Tocopherol co-treated with Curcumin] inhibits the reaction [Chlorpyrifos results in increased leukocyte migration involved in inflammatory response], in Lung (PMID 25233897)
- alpha-Tocopherol inhibits the reaction [Lipopolysaccharides results in increased leukocyte migration involved in inflammatory response], in Lung (PMID 24333275)
- alpha-Tocopherol inhibits the reaction [Lipopolysaccharides results in increased leukocyte migration involved in inflammatory response], in Nasal Septum (PMID 24333275)
- [Ascorbic Acid co-treated with alpha-Tocopherol] inhibits the reaction [sodium arsenite results in increased leukocyte proliferation], in Spleen, Leukocytes (PMID 37704839)
- alpha-Tocopherol inhibits the reaction [beryllium nitrate results in increased lipid catabolic process], in Liver (PMID 17429802)
- alpha-Tocopherol inhibits the reaction [beryllium nitrate results in increased lipid catabolic process], in Kidney (PMID 17429802)
- alpha-Tocopherol inhibits the reaction [[Mercuric Chloride affects lipid catabolic process] which results in increased abundance of Malondialdehyde], in Testis (PMID 32134168)
